Candidate Homo sapiens genes, from OCR of the figure and alias matching: SLC40A1, HEPH, PCBP1, ACSL4, NCOA4, LPCAT3, HAMP, SLC7A11, GPX4, TP53

Caption: Schematic diagram of the three major pathways involved in ferroptosis. (A) represents the iron metabolism dysfunction pathway, showing how abnormalities in iron metabolism-related molecules lead to reactive oxygen species (ROS) accumulation, thereby triggering ferroptosis; (B) The uncontrolled lipid peroxidation pathway, depicting how lipid peroxidation involving polyunsaturated fatty acid (PUFA) metabolism-related molecules drives ferroptosis; (C) The antioxidant system imbalance pathway, illustrating how abnormalities in antioxidant-related molecules cause ROS accumulation and trigger ferroptosis. Created with (9)
Paper: The dual roles of ferroptosis in digestive tract tumors: mechanisms, microenvironment regulation, and therapeutic integration with emphasis on immune interactions. Jiaojiao Guo, et al. Front Immunol. 2026 Jan 30;17(NA). PMC12901348, F1
Pathway figure: Three major pathways involved in ferroptosis
